# RPH3A
Organism: Homo sapiens
Protein name: Rabphilin-3A

Ligands in cell-cell communication lists:
NRXN1 (Neurexin-1): listed by Baccin 2019 (via LIANA), OmniPath ligrecextra; most lists have ligand and receptor the other way round; PMID 8901523